Reaction: 5,6,7,8-tetrahydromethanopterin + 4 H(+) + formate = 5-Formyl-5,6,7,8-tetrahydromethanopterin + H2O
Mass and charge balanced.

The same reaction in each source database:
- MetaCyc: 5-formyl-tetrahydromethanopterin + H2O => H+ + formate + tetrahydromethanopterin
- ModelSEED: H2O + 5-Formyl-H4MPT = Formate + H+ + H4MPT

Names: RXN-2884.c

Source identifiers: MetaCyc RXN-2884, ModelSEED rxn23815
MetaNetX MNXR121641
